tolB-pal-ybgF
Escherichia coli K-12 MG1655, RegulonDB 14.5

Location: 777740-780389, forward strand
Promoter sequences: the transcription start is the capital letter

Genes in order:
1. tolB (b0740): Tol-Pal system periplasmic protein TolB
2. pal (b0741): peptidoglycan-associated outer membrane lipoprotein Pal
3. cpoB (b0742): cell division coordinator CpoB

Transcription units:
- tolB, pal, cpoB; repressed by MicA. Strong evidence, PMID 8763928.
